MIR34C (microRNA 34c)
Signalling relations curated in SPIKE. Organism: Homo sapiens.

- Member of: miR-34 (family)
- Upstream: TP53 activates (+) MIR34C by transcription regulation [He 2007, PMID 17554337]
- Downstream: MIR34C inhibits (-) MYC by mrna stability [Cannell 2010, PMID 20212154]